A KEGG ortholog group

Functional classification
* KEGG Orthology (KO) > Brite Hierarchies > Viral protein families > Viral proteins
* Enzymes > 2. Transferases > 2.3  Acyltransferases > 2.3.2  Aminoacyltransferases > 2.3.2.27  RING-type E3 ubiquitin transferase
* Viral proteins > dsDNA viruses > Other herpesvirus

This ortholog is Equid alphaherpesvirus E3 ubiquitin-protein ligase ICP0.
KEGG ortholog K26509
Symbol: ORF63
EC: 2.3.2.27

References
* Everett RD et al. Comparison of the biological and biochemical activities of several members of the alphaherpesvirus ICP0 family of proteins. J Virol 84:3476-87 (2010) doi:10.1128/JVI.02544-09
